MNXR174183: phosphatidylinositol-4,5-bisphosphate 3-kinase

Reaction: H(+) + ADP + PHOSPHATIDYLINOSITOL-345-TRIPHOSPHATE = ATP + PHOSPHATIDYL-MYO-INOSITOL-45-BISPHOSPHA
Mass and charge balanced.
Compounds:
- H(+) (MNXM1; mnx:PROTON), H, charge 1, SMILES [H+]
- ADP (MNXM40333; chebi:456216), C10H12N5O10P2, charge -3, SMILES NC1=NC=NC2=C1N=CN2[C@@H]1O[C@H](COP(=O)([O-])OP(=O)([O-])[O-])[C@@H](O)[C@H]1O
- PHOSPHATIDYLINOSITOL-345-TRIPHOSPHATE (MNXM669703; seedM:cpd27791), C11H13O22P4*2, charge -7, SMILES [*]C(=O)OC[C@H](COP(=O)([O-])O[C@H]1[C@H](O)[C@@H](OP(=O)([O-])[O-])[C@H](OP(=O)([O-])[O-])[C@@H](OP(=O)([O-])[O-])[C@H]1O)OC([*])=O
- ATP (MNXM3; chebi:30616), C10H12N5O13P3, charge -4, SMILES NC1=NC=NC2=C1N=CN2[C@@H]1O[C@H](COP(=O)([O-])OP(=O)([O-])OP(=O)([O-])[O-])[C@@H](O)[C@H]1O
- PHOSPHATIDYL-MYO-INOSITOL-45-BISPHOSPHA (MNXM600107; seedM:cpd27788), C11H14O19P3*2, charge -5, SMILES [*]C(=O)OC[C@H](COP(=O)([O-])O[C@@H]1[C@H](O)[C@H](O)[C@@H](OP(=O)([O-])[O-])[C@H](OP(=O)([O-])[O-])[C@H]1O)OC([*])=O
EC numbers: 2.7.1.153 (phosphatidylinositol-4,5-bisphosphate 3-kinase)

The same reaction in each source database:
- ModelSEED rxn17670 (phosphatidylinositol-4,5-bisphosphate 3-kinase; 2.7.1.153-RXN.c; ATP:1-phosphatidyl-1D-myo-inositol-4,5-bisphosphate 3-phosphotransferase; type I phosphoinositide 3-kinase): ATP + PHOSPHATIDYL-MYO-INOSITOL-45-BISPHOSPHA = ADP + H+ + PHOSPHATIDYLINOSITOL-345-TRIPHOSPHATE
